Candidate Homo sapiens genes, from OCR of the figure and alias matching: ERBB3, EGFR, ERBB2, MTOR, PDK1

Caption: ERBB2 signaling depicting actionable targets. Molecular mechanisms underlying resistance toward ERBB2 kinase inhibitors are schematically shown. Homo‐ and heterodimers involving ERBB2 are shown along with ERBB2 blockers (antibodies and inhibitors in green). Other actionable drug targets whose activity can be blocked to overcome drug resistance along with the examples of their available inhibitors are also shown. The PI3K‐AKT pathway, which is prominent in resistance toward ERBB2 blockers, is highlighted in red.
Paper: Emergence of ERBB2 Mutation as a Biomarker and an Actionable Target in Solid Cancers. Janakiraman Subramanian, et al. Oncologist. 2019 Dec;24(12):e1303-e1314. PMC6975965, F4
Pathway figure: ERBB2 signaling depicting actionable targets
